Caption: Glucose and auxin signal in cell cycle regulation (modified from , Figure ). The cell cycle is divided into four phases: DNA replication (S), mitosis (M), and two gap phases (G1 and G2, between M/S and S/M, respectively). Some plant cells may skip the M phase under certain developmental processes, resulting “endoreduplication.” Cell cycle starts in G1. During this phase, Glc and auxin signals could induce the expression of CycD, while auxin is also able to increase CDKA transcription. The CycD/CDKA complex is activated by phosphorylation but can still be blocked by CDK inhibitor KRPs. Auxin was reported to reduce the expression of some KRPs. The active CycD/CDKA complex provokes phosphorylation of the transcriptional repressor RBR, and release the transcription regulator E2FA/B and DPA complex. By post-transcriptional regulation, auxin stabilizes the E2FA/B and DPA complex, which promote the expression of genes essential for the beginning of the S phase. The expression of CycA3 could be up-regulated by Glc signal, which is required to drive the cells from G1 to S phase. Auxin was shown to increase the degradation of the F-box SKP2 later in S phase, which indirectly stabilizes E2FC/DPB complex, and represses the S phase genes expression. As cell cycle processes into G2 phase, Glc signal was found to initiate the G2/M transition by repressing TSS transcription, and activating the expression of key cell cycle genes, such as CycB and CycD. Auxin signal is required for the initiation and completion of mitosis, probably though an unknown pathway independent or in parallel to Glc. Auxin is also likely to emit a negative signal to prevent cell from going into endoreduplication hence sustaining cell divisions. Glc and Auxin in italic indicate regulation at transcription level and those in non-italic suggest regulation at protein level.
Paper: Regulation of cell division and expansion by sugar and auxin signaling. Lu Wang, et al. Front Plant Sci. 2013;4:163. PMC3667240, F1
Pathway figure: Glucose and auxin signal in cell cycle regulation (modified from , Figure )
